Target: RGS16
Organism: Homo sapiens
Identifier: O15492
Protein name: Regulator of G protein signaling 16

Regulation collected from pathway and interaction resources:
1. EGFR (Epidermal growth factor receptor) activates RGS16 [BEL-Large-Corpus, CancerCellMap, HPRD, HPRD-phos, NetPath, PhosphoPoint, PhosphoSite, RLIMS-P, SIGNOR, SPIKE, Wang, dbPTM, iPTMnet, phosphoELM; PMID 11602604, 12588871, 15212693]
2. LYN (Tyrosine-protein kinase Lyn) activates RGS16 [BEL-Large-Corpus, HPRD, HPRD-phos, PhosphoPoint, PhosphoSite, SIGNOR, Wang, iPTMnet, phosphoELM; PMID 11602604, 12588871, 15212693]
3. CSK (Tyrosine-protein kinase CSK) acts on RGS16 [HINT, HPRD, HPRD-phos, PhosphoPoint, PhosphoSite, iPTMnet, phosphoELM; PMID 11602604, 12588871]
4. SRC (Proto-oncogene tyrosine-protein kinase Src) activates RGS16 [HPRD, HPRD-phos, PhosphoPoint, PhosphoSite, SIGNOR, Wang, iPTMnet, phosphoELM; PMID 11602604, 12588871]
5. TP53 (Cellular tumor antigen p53) activates RGS16 [SPIKE; PMID 9223279]
6. Signalling regulators without a cited paper, each activates RGS16: GAB2 [Cui2007, Wang]
7. FOXP3 (Forkhead box protein P3) regulates transcription of RGS16 [HTRIdb; PMID 20554955]
8. STAT5A (Signal transducer and activator of transcription 5A) induces transcription of RGS16 [TFactS; PMID 16293640]
9. STAT5B (Signal transducer and activator of transcription 5B) induces transcription of RGS16 [TFactS; PMID 16293640]
10. YY1 (Transcriptional repressor protein YY1) represses transcription of RGS16 [TFactS; PMID 18046543]
11. hsa-miR-181a-5p targets the mRNA of RGS16 [miRTarBase; PMID 26013170]
12. Phosphorylation at Tyr168 by EGFR [BEL-Large-Corpus, HPRD, KEA, PhosphoSite, SIGNOR, dbPTM, phosphoELM; PMID 11602604, 12588871, 15212693]; LYN [HPRD, KEA, PhosphoSite, SIGNOR, phosphoELM; PMID 11602604, 12588871]; SRC [HPRD, KEA, PhosphoSite, SIGNOR, phosphoELM; PMID 11602604, 12588871]; CSK [HPRD, KEA, PhosphoSite, phosphoELM; PMID 11602604, 12588871]
13. Phosphorylation at Tyr177 by LYN [BEL-Large-Corpus, HPRD, KEA, PhosphoSite, phosphoELM; PMID 11602604, 12588871, 15212693]; EGFR [HPRD, KEA, PhosphoSite, RLIMS-P, SIGNOR, phosphoELM; PMID 11602604, 12588871]; SRC [HPRD, KEA, PhosphoSite, SIGNOR, phosphoELM; PMID 11602604, 12588871]
14. Binding partners, no direction known: GDE1 [HPRD, Lit-BM-17; PMID 10760272]; GNAI1 [HINT, HPRD; PMID 10878019, 18434541]; GNAI3 [BioGRID, HINT, HPRD; PMID 10072511, 9079700]; GNAO1 [HINT, HPRD; PMID 15215290, 9079700, 9271201]; GNAT1 [HINT, HPRD; PMID 10878019, 8917514]

Intercellular roles and location: intracellular, receptor
NetPath pathways: Epidermal growth factor receptor (EGFR)